The protective effects of bFGF on HUVECs under HG + PA conditions
bFGF alleviates diabetes-associated endothelial impairment by downregulating inflammation via S-nitrosylation pathway. Gen Chen, et al. Redox Biol. 2021 May;41:101904. PMC7972985, Fig. 9

Schematic illustration of the protective effects of bFGF on HUVECs under HG + PA conditions. Diabetes-induced endothelial impairment can be attributed mainly to the dysfunction of S-nitrosylation homeostasis (S-nitrosylation of IKKβC179 and p65C38) and resultant upregulation of chronic inflammation. Mechanistically, the up-regulation of S-nitrosylated IKKβC179 and p65C38 by bFGF were attributed to the synergy between eNOS and Trx activity. In addition, the bFGF-mediated disassociation between Txnip and Trx in a NO-independent manner, also benefited the cellular redox homeostasis and maintaining the content of S-nitrosylated IKKβC179 and p65C38 in endothelial cells. This finding could yield new therapeutic insights into the prevention and treatment of diabetes-associated vascular disease.
